Peli1: innate immunity interactions
Curated in InnateDB. Organism: Mus musculus.

Complex of 5 interactors (physical association). coimmunoprecipitation, peritoneal macrophage, peritoneum, PMID 16951688
IRAK1 interacts with Peli1 (physical association). pull down, kidney cell line, PMID 19081057
Peli1 interacts with Smad6 (physical association). coimmunoprecipitation, peritoneal macrophage, peritoneum, PMID 16951688; coimmunoprecipitation, epithelial cell, rectal cancer cell line, PMID 20171181
Peli1 interacts with Smad7 (physical association). coimmunoprecipitation, macrophage, peritoneal macrophage, PMID 20171181